cg2831 regulon
Corynebacterium glutamicum ATCC 13032, CoryneRegNet 7

Activated targets (40):
Operon starting at cg0445
  - sdhCD (cg0445): site tgggggtcatggggga, experimental + predicted, PMID 16547043, 19583988, 20620178
  - sdhA (cg0446): experimental + predicted, PMID 16547043, 19583988, 20620178
  - sdhB (cg0447): experimental + predicted, PMID 16547043, 19583988, 20620178
  - cg0448: predicted
- pck (cg3169): site tggggtaacgtgggga, experimental + predicted, PMID 16547043, 20620178, 23873914
Operon starting at cg0759
  - prpB2 (cg0760): experimental, PMID 20620178
  - prpC2 (cg0762): experimental, PMID 20620178
  - prpD2 (cg0759): experimental, PMID 20620178
- gapX (cg1069): experimental, PMID 20620178
- gap (cg1791): site acgggggt and gcccccgtctggggt and ccccattcggggga, experimental, PMID 19047347, 20620178
Operon starting at cg2115
  - cg2115: site cgggggtaatcgggc and cccccgatttcacccct, experimental, PMID 19047347
  - cg2116: predicted
- mqo (cg2192): experimental, PMID 20620178
- sucB (cg2421): experimental, PMID 20620178
Operon starting at cg2837
  - sucC (cg2837): experimental, PMID 20620178
  - sucD (cg2836): experimental, PMID 20620178
- cg0444: experimental, PMID 17114251
Operon starting at cg1037
  - cg1039: predicted, PMID 18355281
  - cg1037: site tgggggttgtggtgggt, experimental, PMID 18355281
  - ksgA (cg1038): predicted, PMID 18355281
  - cg1040: predicted, PMID 18355281
  - pdxK (cg1041): predicted, PMID 18355281
Operon starting at cg1737
  - cg1738: predicted
  - acn (cg1737): site tgggggtgagtaagggggt, experimental + predicted, PMID 16547043, 19095019, 20620178
Operon starting at cg3048
  - pta (cg3048): site accccattaatggggggt and tgggggcttgctggggt, experimental, PMID 16547043
  - ackA (cg3047): experimental, PMID 16547043
- adhA (cg3107): experimental, PMID 17693518, 20620178
Operon starting at cg0949
  - gltA (cg0949): experimental, PMID 20630483, 20620178
Operon starting at cg0952
  - cg0953: experimental, PMID 19028892
  - cg0952: site aggggtatttcggggt and cggggtaaagagggggt, experimental, PMID 19028892
- glpX (cg1157): experimental, PMID 20620178
- gnd (cg1643): experimental, PMID 23024346
- cg1739: predicted
- mez (cg3335): experimental, PMID 20620178, 22261175
- fum (cg1145): experimental, PMID 20620178
- glgA (cg1268): experimental, PMID 20056699
- glgC (cg1269): experimental, PMID 20056699
- cg3096: experimental, PMID 19041911, 20620178
- aceB (cg2559): site cgggggtggtcacccct and cggggttaggcgggggt, experimental, PMID 16547043
- aceA (cg2560): site aggggtgaccacccccg and acccccgcctaaccccg, experimental, PMID 16547043

Repressed targets (16):
- cg2831: experimental + predicted, PMID 17183211
- ptsH (cg2121): experimental, PMID 20620178
- ptsG (cg1537): experimental, PMID 20620178
Operon starting at cg1774
  - tkt (cg1774): experimental, PMID 20620178
  - zwf (cg1778): experimental, PMID 20620178
  - opcA (cg1779): experimental, PMID 20620178
  - tal (cg1776): experimental, PMID 20620178
  - devB (cg1780): experimental, PMID 20620178
- cg2612: predicted
- mdh (cg2613): experimental, PMID 20620178
Operon starting at cg3226
  - cg3226: experimental, PMID 20620178
  - lldA (cg3227): experimental, PMID 20620178
- ldh (cg3219): experimental, PMID 20620178
- pfkA (cg1409): experimental, PMID 20620178
- pyk (cg2291): experimental, PMID 20620178
- cynT (cg2954): experimental, PMID 27119954
